MNXR123974: reaction in the MetaNetX namespace

Reaction: a 2-acyl-sn-glycero-3-phosphoethanolamine [side 1] = a 2-acyl-sn-glycero-3-phosphoethanolamine [side 2]
Mass and charge balanced. Transport between compartments.

The same reaction in each source database:
- MetaCyc TRANS-RXN-294: a 1-lysophosphatidylethanolamine [outside] <=> a 1-lysophosphatidylethanolamine [inside]
